Target: DNAJA4
Organism: Homo sapiens
Identifier: Q8WW22
Protein name: DnaJ homolog subfamily A member 4

Regulation collected from pathway and interaction resources:
1. hsa-miR-1908-5p targets the mRNA of DNAJA4 [miRTarBase; PMID 23142051]
2. hsa-miR-199a* targets the mRNA of DNAJA4 [miRTarBase; PMID 23142051]
3. hsa-miR-199a-5p targets the mRNA of DNAJA4 [miRTarBase; PMID 23142051]
4. Binding partners, no direction known: DNAJA2 [HINT, IntAct, Lit-BM-17; PMID 33961781, 25036637]

Intercellular roles and location: intracellular